Putative transcription factor network for estrogen signaling
Information-dependent enrichment analysis reveals time-dependent transcriptional regulation of the estrogen pathway of toxicity. Salil N. Pendse, et al. Arch Toxicol. 2017;91(4):1749-1762. PMC5364265, Fig. 8

Putative transcription factor network for estrogen signaling. ERα and ERβ bind directly to DNA via estrogen response elements (EREs). This initiates transcription of a set of estrogen-responsive genes. At longer exposures, these estrogen-responsive genes initiate the transcription of a larger set of secondary transcription factors. These transcription factors then promote proliferation and suppress apoptotic genes

Candidate Homo sapiens genes, from OCR of the figure and alias matching: E2F1, E2F4, E2F7, E2F6, SOX2, FOXM1, TFAP2C
